Pathway figure: Metabolic pathway reconstruction graphs of the starch, nitrogen, and lipid in the rumen of sheep fed different forage and grain sources
Paper: Rumen-Degradable Starch Improves Rumen Fermentation, Function, and Growth Performance by Altering Bacteria and Its Metabolome in Sheep Fed Alfalfa Hay or Silage. Wenliang Guo, et al. Animals (Basel). 2025 Jan;15(1). PMC11870059, F8
Candidate Homo sapiens genes, from OCR of the figure and alias matching: H1-2, H1-0, H1-4, H1-1, H1-3, H1-5

Caption: The metabolic pathway reconstruction graphs of the starch, nitrogen, and lipid in the rumen of sheep fed different forage and grain sources. AHLR: alfalfa hay and low RDS, AHHR: alfalfa hay and high RDS, ASLR: alfalfa silage and low RDS, ASHR: alfalfa silage and high RDS. The red line, blue line, yellow line, green line, and black line represent the metabolic pathway of AH rich, AS rich, low RDS rich, high RDS rich, and not enriched, respectively. Each heatmap indicates different metabolites associated with metabolic pathways, and each is presented in Supplementary File S3, Table S6 in detail. PPP: pentose phosphate pathway. EMP: Embden–Meyerhof pathway. VFA: volatile fatty acid. TCA: tricarboxylic acid cycle. MCP: bacterial protein
